(2S)-2-amino-3-[3-hydroxy-4-oxopyridin-1(4H)-yl]propanoate 3-hydroxy-4H-pyrid-4-one-lyase (2-aminoprop-2-enoate-forming)
KEGG reaction R04350

## Equation
L-Mimosine + H2O <=> 3-Hydroxy-4H-pyrid-4-one + Pyruvate + Ammonia

## Compounds
* H2O (C00001, H2O)
* Ammonia (C00014, NH3)
* Pyruvate (C00022, C3H4O3)
* 3-Hydroxy-4H-pyrid-4-one (C03927, C5H5NO2)
* L-Mimosine (C04771, C8H10N2O4)

## Substrate-product pairs
* 3-Hydroxy-4H-pyrid-4-one / L-Mimosine (RC01134)

## Enzymes
* mimosinase (EC 4.3.3.8)

## Comment
* multi-step reaction (see R13116+R11099+R11100)

## Cross-references
* RHEA: 75358
